pinitol biosynthesis I

Organisms with evidence: Mesembryanthemum crystallinum
Source: PlantCyc 17.0

Steps:
1. S-adenosyl-L-methionine + myo-inositol => H+ + S-adenosyl-L-homocysteine + D-ononitol (EC 2.1.1.129; 2.1.1.129-RXN)
   enzyme: myo-inositol 4-O-methyltransferase [Mesembryanthemum crystallinum], encoded by imt1; evidence: PMID 1600940. Note: A myo-inositol O-methyltransferase gene was cloned from the common ice plant, Mesembryanthemum crystallinum. Expression of the gene in leaves was found induced 4-5 times under salt-stress conditions. Assay of the recombinant protein clearly showed that ononitol was the formed product from myo-inositol. It demonstrated that ononitol but not sequoyitol is the intermediate in pinitol biosynthesis in common ice plant.
2. D-ononitol + NAD+ => 4-O-methyl-D-myo-inosose + NADH + H+ (EC 1.1.1; RXN-20892)
   no enzyme is linked to this step in the database
3. 4-O-methyl-D-myo-inosose + NADPH + H+ => D-pinitol + NADP+ (EC 1.1.1; RXN-12208)
   no enzyme is linked to this step in the database

Genes (1): imt1

Identifier: PWY-6738
Pathway class: Pinitol Biosynthesis
Expected taxonomic range: Viridiplantae
References: PMID 1600940

Summary:
Pinitol is a methylated cyclic sugar alcohol (cyclitol). It has been found in bacteria, fungi, algae and plants. It plays an important role in osmoregulation and osmoprotection. In the salt-tolerant plant M. crystallinum (common ice plant), pinitol can accumulate up to 70% of total soluble carbohydrate, or 10% of plant dry weight under water stress conditions. In salt-tolerant plants pinitol was found located in the cytosol and chloroplast. In angiosperms, pinitol biosynthesis proceeds via ononitol (1D-4-O-methyl myo-inositol) [PMID 1600940], whereas in gymnosperms, it proceeds via sequoyitol (1D-5-O-methyl myo-inositol). Epimerization of ononitol to pinitol is likely to proceed via a keto intermediate, similar to the case of epimerization of sequoyitol in pinitol biosynthesis II.
